A compound

[Reactions]
  NADPH + 2 this compound <=> NADP+ + 2 Ferrocytochrome + H+ (R00106, EC 1.6.2.4)
  2 Ferrocytochrome + Nitrate <=> 2 this compound + Nitrite + H2O (R03071, EC 1.9.6.1)
  Nicotinate + H2O + 2 this compound <=> 6-Hydroxynicotinate + 2 Ferrocytochrome + 2 H+ (R09473, EC 1.17.2.1)

This compound is Ferricytochrome.
KEGG compound C00923

[Cross-references]
  PubChem: 4177
